Target family: Phospholipase A2
Class: enzyme

Members:
1. sPLA2-1B: PLA2G1B (phospholipase A2 group IB)
2. sPLA2-2A: PLA2G2A (phospholipase A2 group IIA)
3. sPLA2-2D: PLA2G2D (phospholipase A2 group IID)
4. sPLA2-2E: PLA2G2E (phospholipase A2 group IIE)
5. sPLA2-2F: PLA2G2F (phospholipase A2 group IIF)
6. sPLA2-3: PLA2G3 (phospholipase A2 group III)
7. cPLA2-4A: PLA2G4A (phospholipase A2 group IVA)
8. cPLA2-4B: PLA2G4B (phospholipase A2 group IVB)
9. cPLA2-4C: PLA2G4C (phospholipase A2 group IVC)
10. cPLA2-4D: PLA2G4D (phospholipase A2 group IVD)
11. cPLA2-4E: PLA2G4E (phospholipase A2 group IVE)
12. cPLA2-4F: PLA2G4F (phospholipase A2 group IVF)
13. PLA2-G5: PLA2G5 (phospholipase A2 group V)
14. iPLA2-G6: PLA2G6 (phospholipase A2 group VI)
15. PLA2-G7: PLA2G7 (phospholipase A2 group VII)
16. sPLA2-10: PLA2G10 (phospholipase A2 group X)
17. sPLA2-12A: PLA2G12A (phospholipase A2 group XIIA)
18. platelet activating factor acetylhydrolase 2: PAFAH2 (platelet activating factor acetylhydrolase 2)